Curated chemical-gene interactions, Comparative Toxicogenomics Database
Organism: Homo sapiens

Effects on cell and tissue processes:
- [Uranium affects indole metabolic process] which results in decreased secretion of the compound, in Kidney Tubules, Proximal, Epithelial Cells, Cell Line (PMID 35525329)

Compound: indole-3-carbaldehyde (MeSH C012381)
